Nicotinamidase (PNC1, UniProt P53184)

Organism: Saccharomyces cerevisiae S288C
EC: 3.5.1.19

Reactions catalysed:
Niacinamide + Water => Nicotinic acid + Ammonium

Function:
Catalyzes the deamidation of nicotinamide, an early step in the NAD(+) salvage pathway. Positively regulates SIR2-mediated silencing and longevity by preventing the accumulation of intracellular nicotinamide, an inhibitor of SIR2, during times of stress. Acts also on nicotinyl hydroxamate.